GADD45A: innate immunity interactions
Curated in InnateDB. Organism: Homo sapiens.

Complex of 3 interactors (physical association; GADD45A dna). chromatin immunoprecipitation assays, epithelial cell, osteosarcoma cell line, PMID 16990795
GADD45A interacts with NUCB2 (physical association). coimmunoprecipitation, epithelial cell, embryonic kidney cell line, PMID 21988832; affinity chromatography technology, PMID 21988832
GADD45A interacts with SH3GLB1 (physical association). coimmunoprecipitation, epithelial cell, embryonic kidney cell line, PMID 21988832; affinity chromatography technology, PMID 21988832
REL interacts with GADD45A (physical association; GADD45A dna). chromatin immunoprecipitation assay, squamous epithelial cell, head and neck squamous cell carcinoma cell line, PMID 27132513
TP53 interacts with GADD45A (physical association; GADD45A dna). chromatin immunoprecipitation assays, epithelial cell, osteosarcoma cell line, PMID 16990795; unspecified method, PMID 9233781; unspecified method, PMID 17555406
TP63 interacts with GADD45A (physical association; GADD45A dna). chromatin immunoprecipitation assay, squamous epithelial cell, head and neck squamous cell carcinoma cell line, PMID 27132513
TP73 interacts with GADD45A (physical association; GADD45A dna). chromatin immunoprecipitation assay, squamous epithelial cell, head and neck squamous cell carcinoma cell line, PMID 27132513